Organism: Homo sapiens
Source: CORUM
Cell line: in vitro
Purification: gst pull down
Reference: PMID 11682623

Subunits (2):
- TGIF1 (TGFB induced factor homeobox 1): Homeobox protein TGIF1
- AR (androgen receptor): Androgen receptor

Complex: AR-TGIF1 complex
TGIF1 does not affect transcription of other steroid hormone receptors.
Functions: nucleus; regulation of DNA-templated transcription; response to testosterone; cellular response to steroid hormone stimulus
Drugs: Using luciferase reporter gene experiments in PC3 and LNCaP cells, it was shown that (the non-FDA approved drug) dihydrotestosterone (DHT) increases the activity of the AR-TGIF1 complex (PMID: 11682623). However, TGIF1 act as co-repressor of the androgen receptor.
